Mitochondrial beta oxidation (even) in an organism that the file does not name
Subsystem of OptFlux repository model iAL1006, a genome-scale metabolic model of an organism that the file does not name. It holds 36 reactions and 14 genes.

- icosanoyl-CoA_C41H74N7O17P3S + FAD_C27H33N9O15P2 -> FADH2_C27H35N9O15P2 + trans-C20-2-enoyl-CoA_C41H72N7O17P3S in the mitochondria. acyl-CoA dehydrogenase (EC 1.3.99.3), encoded by (((Pc12g08530 or Pc14g00140) or Pc21g19000) or Pc20g15640) or Pc22g22700.
- H2O_H2O + trans-C20-2-enoyl-CoA_C41H72N7O17P3S <-> 3-hydroxyicosanoyl-CoA_C41H74N7O18P3S in the mitochondria. enoyl-CoA hydratase (EC 4.2.1.17), encoded by Pc22g21270 or Pc22g20810.
- NAD(+)_C21H27N7O14P2 + 3-hydroxyicosanoyl-CoA_C41H74N7O18P3S -> 3-oxoicosanoyl-CoA_C41H72N7O18P3S + NADH_C21H29N7O14P2 in the mitochondria. 3-hydroxyacyl-CoA dehydrogenase (EC 1.1.1.35), encoded by ((Pc13g06830 or Pc19g00460) or Pc19g00500) or Pc21g05290.
- coenzyme A_C21H36N7O16P3S + 3-oxoicosanoyl-CoA_C41H72N7O18P3S -> acetyl-CoA_C23H38N7O17P3S + stearoyl-CoA_C39H70N7O17P3S in the mitochondria. 3-ketoacyl-CoA thiolase (EC 2.3.1.16), encoded by Pc13g12930 or Pc21g04680.
- stearoyl-CoA_C39H70N7O17P3S + FAD_C27H33N9O15P2 -> FADH2_C27H35N9O15P2 + trans-octadec-2-enoyl-CoA_C39H68N7O17P3S in the mitochondria. acyl-CoA dehydrogenase (EC 1.3.99.3), encoded by (((Pc12g08530 or Pc14g00140) or Pc21g19000) or Pc20g15640) or Pc22g22700.
- H2O_H2O + trans-octadec-2-enoyl-CoA_C39H68N7O17P3S <-> 3-hydroxystearoyl-CoA_C39H70N7O18P3S in the mitochondria. enoyl-CoA hydratase (EC 4.2.1.17), encoded by Pc22g21270 or Pc22g20810.
- NAD(+)_C21H27N7O14P2 + 3-hydroxystearoyl-CoA_C39H70N7O18P3S -> NADH_C21H29N7O14P2 + 3-oxostearoyl-CoA_C39H68N7O18P3S in the mitochondria. 3-hydroxyacyl-CoA dehydrogenase (EC 1.1.1.35), encoded by ((Pc13g06830 or Pc19g00460) or Pc19g00500) or Pc21g05290.
- coenzyme A_C21H36N7O16P3S + 3-oxostearoyl-CoA_C39H68N7O18P3S -> palmitoyl-CoA_C37H66N7O17P3S + acetyl-CoA_C23H38N7O17P3S in the mitochondria. 3-ketoacyl-CoA thiolase (EC 2.3.1.16), encoded by Pc13g12930 or Pc21g04680.
- palmitoyl-CoA_C37H66N7O17P3S + FAD_C27H33N9O15P2 -> trans-hexadec-2-enoyl-CoA_C37H64N7O17P3S + FADH2_C27H35N9O15P2 in the mitochondria. acyl-CoA dehydrogenase (EC 1.3.99.3), encoded by (((Pc12g08530 or Pc14g00140) or Pc21g19000) or Pc20g15640) or Pc22g22700.
- trans-hexadec-2-enoyl-CoA_C37H64N7O17P3S + H2O_H2O <-> 3-hydroxypalmitoyl-CoA_C37H66N7O18P3S in the mitochondria. enoyl-CoA hydratase (EC 4.2.1.17), encoded by Pc22g21270 or Pc22g20810.
- NAD(+)_C21H27N7O14P2 + 3-hydroxypalmitoyl-CoA_C37H66N7O18P3S -> 3-oxopalmitoyl-CoA_C37H64N7O18P3S + NADH_C21H29N7O14P2 in the mitochondria. 3-hydroxyacyl-CoA dehydrogenase (EC 1.1.1.35), encoded by ((Pc13g06830 or Pc19g00460) or Pc19g00500) or Pc21g05290.
- coenzyme A_C21H36N7O16P3S + 3-oxopalmitoyl-CoA_C37H64N7O18P3S -> acetyl-CoA_C23H38N7O17P3S + myristoyl-CoA_C35H62N7O17P3S in the mitochondria. 3-ketoacyl-CoA thiolase (EC 2.3.1.16), encoded by Pc13g12930 or Pc21g04680.
- FAD_C27H33N9O15P2 + myristoyl-CoA_C35H62N7O17P3S -> FADH2_C27H35N9O15P2 + trans-tetradec-2-enoyl-CoA_C35H60N7O17P3S in the mitochondria. acyl-CoA dehydrogenase (EC 1.3.99.3), encoded by (((Pc12g08530 or Pc14g00140) or Pc21g19000) or Pc20g15640) or Pc22g22700.
- H2O_H2O + trans-tetradec-2-enoyl-CoA_C35H60N7O17P3S <-> 3-hydroxymyristoyl-CoA_C35H62N7O18P3S in the mitochondria. enoyl-CoA hydratase (EC 4.2.1.17), encoded by Pc22g21270 or Pc22g20810.
- NAD(+)_C21H27N7O14P2 + 3-hydroxymyristoyl-CoA_C35H62N7O18P3S -> NADH_C21H29N7O14P2 + 3-oxomyristoyl-CoA_C35H60N7O18P3S in the mitochondria. 3-hydroxyacyl-CoA dehydrogenase (EC 1.1.1.35), encoded by ((Pc13g06830 or Pc19g00460) or Pc19g00500) or Pc21g05290.
- coenzyme A_C21H36N7O16P3S + 3-oxomyristoyl-CoA_C35H60N7O18P3S -> lauroyl-CoA_C33H58N7O17P3S + acetyl-CoA_C23H38N7O17P3S in the mitochondria. 3-ketoacyl-CoA thiolase (EC 2.3.1.16), encoded by Pc13g12930 or Pc21g04680.
- lauroyl-CoA_C33H58N7O17P3S + FAD_C27H33N9O15P2 -> FADH2_C27H35N9O15P2 + trans-dodec-2-enoyl-CoA_C33H56N7O17P3S in the mitochondria. acyl-CoA dehydrogenase (EC 1.3.99.3), encoded by (((Pc12g08530 or Pc14g00140) or Pc21g19000) or Pc20g15640) or Pc22g22700.
- H2O_H2O + trans-dodec-2-enoyl-CoA_C33H56N7O17P3S <-> 3-hydroxylauroyl-CoA_C33H58N7O18P3S in the mitochondria. enoyl-CoA hydratase (EC 4.2.1.17), encoded by Pc22g21270 or Pc22g20810.
- NAD(+)_C21H27N7O14P2 + 3-hydroxylauroyl-CoA_C33H58N7O18P3S -> NADH_C21H29N7O14P2 + 3-oxolauroyl-CoA_C33H56N7O18P3S in the mitochondria. 3-hydroxyacyl-CoA dehydrogenase (EC 1.1.1.35), encoded by ((Pc13g06830 or Pc19g00460) or Pc19g00500) or Pc21g05290.
- coenzyme A_C21H36N7O16P3S + 3-oxolauroyl-CoA_C33H56N7O18P3S -> acetyl-CoA_C23H38N7O17P3S + decanoyl-CoA_C31H54N7O17P3S in the mitochondria. 3-ketoacyl-CoA thiolase (EC 2.3.1.16), encoded by Pc13g12930 or Pc21g04680.
- decanoyl-CoA_C31H54N7O17P3S + FAD_C27H33N9O15P2 -> FADH2_C27H35N9O15P2 + trans-dec-2-enoyl-CoA_C31H52N7O17P3S in the mitochondria. acyl-CoA dehydrogenase (EC 1.3.99.3), encoded by (((Pc12g08530 or Pc14g00140) or Pc21g19000) or Pc20g15640) or Pc22g22700.
- H2O_H2O + trans-dec-2-enoyl-CoA_C31H52N7O17P3S <-> 3-hydroxydecanoyl-CoA_C31H54N7O18P3S in the mitochondria. enoyl-CoA hydratase (EC 4.2.1.17), encoded by Pc22g21270 or Pc22g20810.
- NAD(+)_C21H27N7O14P2 + 3-hydroxydecanoyl-CoA_C31H54N7O18P3S -> NADH_C21H29N7O14P2 + 3-oxodecanoyl-CoA_C31H52N7O18P3S in the mitochondria. 3-hydroxyacyl-CoA dehydrogenase (EC 1.1.1.35), encoded by ((Pc13g06830 or Pc19g00460) or Pc19g00500) or Pc21g05290.
- coenzyme A_C21H36N7O16P3S + 3-oxodecanoyl-CoA_C31H52N7O18P3S -> acetyl-CoA_C23H38N7O17P3S + octanoyl-CoA_C29H50N7O17P3S in the mitochondria. 3-ketoacyl-CoA thiolase (EC 2.3.1.16), encoded by Pc13g12930 or Pc21g04680.
- octanoyl-CoA_C29H50N7O17P3S + FAD_C27H33N9O15P2 -> FADH2_C27H35N9O15P2 + trans-oct-2-enoyl-CoA_C29H48N7O17P3S in the mitochondria. acyl-CoA dehydrogenase (EC 1.3.99.3), encoded by (((Pc12g08530 or Pc14g00140) or Pc21g19000) or Pc20g15640) or Pc22g22700.
- H2O_H2O + trans-oct-2-enoyl-CoA_C29H48N7O17P3S <-> 3-hydroxyoctanoyl-CoA_C29H50N7O18P3S in the mitochondria. enoyl-CoA hydratase (EC 4.2.1.17), encoded by Pc22g21270 or Pc22g20810.
- NAD(+)_C21H27N7O14P2 + 3-hydroxyoctanoyl-CoA_C29H50N7O18P3S -> NADH_C21H29N7O14P2 + 3-oxooctanoyl-CoA_C29H48N7O18P3S in the mitochondria. 3-hydroxyacyl-CoA dehydrogenase (EC 1.1.1.35), encoded by ((Pc13g06830 or Pc19g00460) or Pc19g00500) or Pc21g05290.
- coenzyme A_C21H36N7O16P3S + 3-oxooctanoyl-CoA_C29H48N7O18P3S -> hexanoyl-CoA_C27H46N7O17P3S + acetyl-CoA_C23H38N7O17P3S in the mitochondria. 3-ketoacyl-CoA thiolase (EC 2.3.1.16), encoded by Pc13g12930 or Pc21g04680.
- hexanoyl-CoA_C27H46N7O17P3S + FAD_C27H33N9O15P2 -> FADH2_C27H35N9O15P2 + trans-hex-2-enoyl-CoA_C27H44N7O17P3S in the mitochondria. acyl-CoA dehydrogenase (EC 1.3.99.3), encoded by (((Pc12g08530 or Pc14g00140) or Pc21g19000) or Pc20g15640) or Pc22g22700.
- H2O_H2O + trans-hex-2-enoyl-CoA_C27H44N7O17P3S <-> 3-hydroxyhexanoyl-CoA_C27H46N7O18P3S in the mitochondria. enoyl-CoA hydratase (EC 4.2.1.17), encoded by Pc22g21270 or Pc22g20810.
- 3-hydroxyhexanoyl-CoA_C27H46N7O18P3S + NAD(+)_C21H27N7O14P2 -> NADH_C21H29N7O14P2 + 3-oxohexanoyl-CoA_C27H44N7O18P3S in the mitochondria. 3-hydroxyacyl-CoA dehydrogenase (EC 1.1.1.35), encoded by ((Pc13g06830 or Pc19g00460) or Pc19g00500) or Pc21g05290.
- coenzyme A_C21H36N7O16P3S + 3-oxohexanoyl-CoA_C27H44N7O18P3S -> acetyl-CoA_C23H38N7O17P3S + butyryl-CoA_C25H42N7O17P3S in the mitochondria. 3-ketoacyl-CoA thiolase (EC 2.3.1.16), encoded by Pc13g12930 or Pc21g04680.
- FAD_C27H33N9O15P2 + butyryl-CoA_C25H42N7O17P3S -> FADH2_C27H35N9O15P2 + trans-but-2-enoyl-CoA_C25H40N7O17P3S in the mitochondria. acyl-CoA dehydrogenase (EC 1.3.99.3), encoded by (((Pc12g08530 or Pc14g00140) or Pc21g19000) or Pc20g15640) or Pc22g22700.
- H2O_H2O + trans-but-2-enoyl-CoA_C25H40N7O17P3S <-> 3-hydroxybutyryl-CoA_C25H42N7O18P3S in the mitochondria. enoyl-CoA hydratase (EC 4.2.1.17), encoded by Pc22g21270 or Pc22g20810.
- NAD(+)_C21H27N7O14P2 + 3-hydroxybutyryl-CoA_C25H42N7O18P3S <-> NADH_C21H29N7O14P2 + acetoacetyl-CoA_C25H40N7O18P3S in the mitochondria. 3-hydroxyacyl-CoA dehydrogenase (EC 1.1.1.35), encoded by ((Pc13g06830 or Pc19g00460) or Pc19g00500) or Pc21g05290.
- coenzyme A_C21H36N7O16P3S + acetoacetyl-CoA_C25H40N7O18P3S -> 2 acetyl-CoA_C23H38N7O17P3S in the mitochondria. acetyl-CoA:acetyl-CoA C-acetyltransferase (EC 2.3.1.9), encoded by Pc22g10140.